roxarsone (and nitarsone) degradation III

Organisms with evidence: not recorded in this copy
Source: MetaCyc
The source copy stores no step order; order and directions below are inferred from shared metabolites.

Identifier: PWY-8262
Pathway class: Roxarsone Degradation
Expected taxonomic range: Archaea; Bacteria

Reactions in order:
1. roxarsone (III) + 3 reduced unknown electron carrier + H+ => (3-amino-4-hydroxyphenyl)arsonous acid + 3 oxidized unknown electron carrier + 2 H2O (EC 1.7.99.-; RXN-22354)
   enzyme: roxarsone(III) nitroreductase, gene not recorded
2. (3-amino-4-hydroxyphenyl)arsonous acid => (3-amino-4-hydroxyphenyl)arsonous acid [out] (RXN-22355)
   enzyme: (3-amino-4-hydroxyphenyl)arsonous acid permease, gene not recorded
3. nitarsone (III) + 3 reduced unknown electron carrier => (4-aminophenyl)arsonous acid + 3 oxidized unknown electron carrier + 2 H2O (EC 1.7.99.-; RXN-22356)
   enzyme: nitarsone(III) nitroreductase, gene not recorded
4. (4-aminophenyl)arsonous acid => (4-aminophenyl)arsonous acid [out] (RXN-22357)
   enzyme: (4-aminophenyl)arsonous acid permease, gene not recorded
